Reaction catalysed:
- toluene + fumarate = 2-benzylsuccinate
Rhea reactions: toluene + fumarate = (R)-2-benzylsuccinate (RHEA:10416)
Pathways recorded on its proteins:
- Xenobiotic degradation; toluene degradation (3)

Swiss-Prot proteins (3 in 1 organisms):
- Thauera aromatica: bssA (O87943), bssB (O87944), bssC (O87942)

This is EC 4.1.99.11, benzylsuccinate synthase.
Class: Lyases (EC 4.-.-.-) > Carbon-carbon lyases (EC 4.1.-.-) > Other carbon-carbon lyases (EC 4.1.99.-)
Comments:
- A glycyl radical enzyme that is inhibited by benzyl alcohol, benzaldehyde, phenylhydrazine and is inactivated by oxygen.
